Organism: Mycobacterium leprae (strain TN)

Member: Fructose-1,6-bisphosphatase class 2, gene glpX (ML1946), UniProt Q9CBH9, EC 3.1.3.11
  beta-D-fructose 1,6-bisphosphate + H2O = beta-D-fructose 6-phosphate + phosphate [RHEA:11064]
  Cofactors: Mn(2+)
  Location: Cytoplasm
  Function: Catalyzes the hydrolysis of fructose 1,6-bisphosphate to fructose 6-phosphate.
Member: Phosphoenolpyruvate carboxykinase [GTP], gene pckG (ML2624), UniProt O06084, EC 4.1.1.32
  oxaloacetate + GTP = phosphoenolpyruvate + GDP + CO2 [RHEA:10388]
  Cofactors: Mn(2+)
  Location: Cytoplasm
  Function: Catalyzes the conversion of oxaloacetate (OAA) to phosphoenolpyruvate (PEP), the rate-limiting step in the metabolic pathway that produces glucose from lactate and other precursors derived from the citric acid cycle.
  Evidence for the pathway: by sequence model
Member: Glucose-6-phosphate isomerase, gene pgi (ML0150), UniProt Q9CD75, EC 5.3.1.9
  alpha-D-glucose 6-phosphate = beta-D-fructose 6-phosphate [RHEA:11816]
  Location: Cytoplasm
  Function: Catalyzes the reversible isomerization of glucose-6-phosphate to fructose-6-phosphate.
  Evidence for the pathway: by sequence model
Member: Triosephosphate isomerase, gene tpiA (ML0572), UniProt P46711, EC 5.3.1.1
  D-glyceraldehyde 3-phosphate = dihydroxyacetone phosphate [RHEA:18585]
  Location: Cytoplasm
  Function: Involved in the gluconeogenesis. Catalyzes stereospecifically the conversion of dihydroxyacetone phosphate (DHAP) to D-glyceraldehyde-3-phosphate (G3P).
  Evidence for the pathway: by sequence model

Pathway: gluconeogenesis (carbohydrate biosynthesis) in Mycobacterium leprae (strain TN).
